Norepinephrine
Cavia, Comparative Toxicogenomics Database, MeSH D009638

Effects on cell and tissue processes:
- Norepinephrine results in increased vasoconstriction, in Basilar Artery (PMID 1436655)
